Regulon: T-box(Asn) regulon
Species: Clostridium acetobutylicum ATCC 824
Database: RegPrecise 3
Biological process: Amino acid metabolism
Effector: Asn-tRNA
Regulator family: RF00230
Regulog: T-box(Asn) - Clostridiaceae
Regulator type: RNA regulatory element
Size: 4 genes in 1 operons
Method: comparative genomics reconstruction; positions are relative to the first gene's start codon

Regulated operons:
- aspS2-gatC-gatA-gatB. Element: TAAAATTGCAGTGAA... at -310 (score 121.1). Genes: aspS2 (CAC2979): Aspartyl-tRNA synthetase (EC 6.1.1.12); gatC (CAC2978): Aspartyl-tRNA(Asn) amidotransferase subunit C (EC 6.3.5.6) @ Glutamyl-tRNA(Gln) amidotransferase subunit C (EC 6.3.5.7); gatA (CAC2977): Aspartyl-tRNA(Asn) amidotransferase subunit A (EC 6.3.5.6) @ Glutamyl-tRNA(Gln) amidotransferase subunit A (EC 6.3.5.7); gatB (CAC2976): Aspartyl-tRNA(Asn) amidotransferase subunit B (EC 6.3.5.6) @ Glutamyl-tRNA(Gln) amidotransferase subunit B (EC 6.3.5.7).
